Organism: Homo sapiens

Complexes listed under this subunit:
1. [this subunit] x4 [PDB; PDB:5c0v, PDB:4zc4, PDB:7sor, PDB:6pw3, PDB:5v4r, PDB:5v87]

Subunit: LARP1